MNXR153044: L-aspartate:tRNAAsp ligase (AMP-forming)

Reaction: diphosphate (MNXM11) + AMP (MNXM728294) + L-Aspartyl-tRNA(Asn) (MNXM730167) = L-aspartate (MNXM1364497) + ATP (MNXM3) + tRNAAsn (MNXM90665)
Not balanced or not checked.
EC numbers: 6.1.1.23 (aspartate--tRNA(Asn) ligase)

The same reaction in each source database:
- KEGG R03647 (L-aspartate:tRNAAsp ligase (AMP-forming)): ATP + L-Aspartate + tRNA(Asn) <=> AMP + Diphosphate + L-Aspartyl-tRNA(Asn)
